NCOA4 (Homo sapiens): relations recorded in Comparative Toxicogenomics Database
Pathway Commons computed the links between genes from records about chemicals. Many just mean that two genes share a chemical or a treatment in the cited papers.

NCOA4 changes the state of MAPK1 [PMID 11751618, 19815066]; MAPK3 [PMID 11751618, 19815066].
NCOA4 controls expression of ACSL4 [PMID 36843388]; CDH1; FTH1 [PMID 36843388]; GPX4 [PMID 36843388]; PTEN [PMID 11751618, 19815066]; PTGS2 [PMID 36843388]; SLC7A11 [PMID 36843388]; SNAI1; SNAI2; VIM.
NCOA4 has its expression controlled by ESR2 [PMID 19059307]; PRKD2 [PMID 37951334]; TGFB1.
NCOA4 has its state changed by AQP7 [PMID 11972053, 32406909]; AQP9 [PMID 11972053, 19341753, 32406909]; AS3MT [PMID 28537708, 32406909]; CTSL [PMID 23968587, 32406909]; GSTO1 [PMID 16930657, 32406909]; PNP [PMID 12928150, 19248796, 32406909]; SLCO1B1 [PMID 16479312, 32406909].
NCOA4 is affected by 17beta-estradiol [PMID 23019147, 32145629]; 3-methyladenine [PMID 32687844]; 4,4'-sulfonyldiphenol [PMID 28751236, 31601247]; 4-phenylbutyric acid [PMID 36700298]; Arsenic Trioxide [PMID 20458559]; Copper [PMID 30911355]; Delta(9)-tetrahydrocannabinol [PMID 18454173]; N(alpha)-methyl-L-tryptophan [PMID 31054353]; N-acetyl-L-cysteine [PMID 32687844]; Resveratrol [PMID 10606230]; acetaldehyde [PMID 35595033]; aflatoxin B1 [PMID 27153756]; arsenite(3-) [PMID 32406909]; artesunate [PMID 30551460]; bafilomycin A1 [PMID 37951334]; benzo[a]pyrene [PMID 27901495]; beryllium sulfate [PMID 36843388]; bisphenol A [PMID 21786754, 28751236, 30903817, 31601247]; carbamazepine [PMID 25979313]; chelator [PMID 30911355]; chloropicrin [PMID 26352163]; chloroquine [PMID 30551460, 36482696, 36700298, 37951334]; clozapine [PMID 36482696]; copper(II) sulfate [PMID 19549813]; crocidolite asbestos [PMID 17331233].
NCOA4 is affected by cyclosporin A [PMID 20106945, 25562108]; desferrioxamine B [PMID 32283200, 32687844, 36843388]; dicrotophos [PMID 28302478]; ethanol [PMID 35595033]; ethyl methanesulfonate [PMID 23649840]; ferric ammonium citrate [PMID 32283200]; formaldehyde [PMID 23649840]; fulvestrant [PMID 31601247]; genistein [PMID 23019147]; glycidyl methacrylate [PMID 36641056]; hexadecanoic acid [PMID 32283200]; hydralazine [PMID 17183730]; hydrogen sulfide [PMID 36843388]; lead(0) [PMID 31636367]; leflunomide [PMID 28988120]; methyl methanesulfonate [PMID 23649840, 26011545]; methylarsonous acid [PMID 24625837]; nickel atom [PMID 14575637]; nickel sulfate [PMID 16780908]; penconazole [PMID 23811263]; progesterone [PMID 18037150]; quercetin [PMID 21632981]; raloxifene hydrochloride [PMID 14699072, 19059307]; silibinin [PMID 35595033]; tamoxifen [PMID 14699072, 17555576, 19059307].
NCOA4 is affected by thapsigargin [PMID 32283200]; toosendanin [PMID 36801351]; trichostatin A [PMID 14575637]; valproic acid [PMID 17183730]; wortmannin [PMID 32283200].
NCOA4 is in a complex with AR; G3BP1.